leucylproline
Rattus norvegicus, Comparative Toxicogenomics Database, MeSH C043937

Effects on cell and tissue processes:
- [Copper Sulfate affects regulation of metabolic process] which results in decreased abundance of leucylproline, in Feces (PMID 32027963)
